hypothetical protein (PA0012)

Organism: Pseudomonas aeruginosa PAO1
Location: Unknown
Specific function: cyclic-di-GMP binding

Gene Ontology
Function: cyclic-di-GMP binding